Caption: Levels of metabolites from amino acid anaplerosis and the TCA cycle were analyzed in whole ACP KD and MECR OX cells and their respective controls using metabolomics, which included UHLC/MS/MS and GC/MS, as described in Experimental Procedures. Amino acid anaplerosis intermediates that were identified are indicated with arrows and a corresponding box plot. Y-axes for box plots indicate scaled intensity. Direction of change in metabolite levels compared to control in ACP KD is indicated by gray arrows, and direction of change of metabolite levels relative to control in MECR OX is indicated by blue arrows. In box plots, metabolite levels are shown for ACP KD cells, MECR OX cells, and their respective controls. For each box, n = 6 and open circles indicate extreme data points.
Paper: Altering the Mitochondrial Fatty Acid Synthesis (mtFASII) Pathway Modulates Cellular Metabolic States and Bioactive Lipid Profiles as Revealed by Metabolomic Profiling. Hayley B. Clay, et al. PLoS One. 2016;11(3):e0151171. PMC4786287, F6
Pathway figure: Altering the Mitochondrial Fatty Acid Synthesis (mtFASII) Pathway Modulates Cellular Metabolic States and Bioactive Lipid Profiles as Revealed by Metabolomic Profiling
